SRB7 (SGD:S000002716)
Organism: Saccharomyces cerevisiae S288C
Type: Gene Ontology causal activity model

Annotated activities:
- SRB7 has RNA polymerase II-specific DNA-binding transcription factor binding; input TUP1 [physical interaction: PMID 11118219]
- SRB7 acts in positive regulation of transcription by RNA polymerase II [mutant phenotype: PMID 11056220]
- SRB7 acts in negative regulation of transcription by RNA polymerase II [mutant phenotype: PMID 16452140]
- SRB7 has transcription coactivator activity [direct assay: PMID 11118219]
- SRB7 has transcription corepressor activity [mutant phenotype: PMID 11118219]
- SRB7 has transcription corepressor activity; input TUP1 [physical interaction: PMID 11118219]
Other statements:
- SRB7 (part of core mediator complex) [direct assay: PMID 9891034]
- SRB7 (part of mediator complex) [direct assay: PMID 9891034]